Compound: Flualprazolam
KEGG compound C22815
Also called: 8-Chloro-6-(2-fluorophenyl)-1-methyl-4H-[1,2,4]triazolo[4,3-a][1,4]benzodiazepine

## Properties
Formula: C17H12ClFN4
Exact mass: 326.0735
Mol weight: 326.75

## Classification
Narcotics and psychotropics in Japan [br08308.html] > Psychotropics by Cabinet order Article 3 (78 substances)

## Cross-references
CAS: 28910-91-0
PubChem: 497620170
